iLB1027_lipid: Ascorbate metabolism
Organism: Phaeodactylum tricornutum CCAP 1055/1
11 reactions and 13 genes.

1. GDP-mannose 3,5 epimerase
   GDP-D-mannose <=> GDP-L-galactose  (cytosol)
   Genes: PHATRDRAFT_45434

2. GDP-L-galactose phosphorylase
   GDP-L-galactose + Phosphate <=> Alpha-D-Galactose 1-phosphate + GDP + H+  (cytosol)
   Genes: Phatr_1413_bd

3. Galactose-1-phosphate phosphatase
   Alpha-D-Galactose 1-phosphate + H2O => L-Galactose + Phosphate  (cytosol)
   Genes: PHATRDRAFT_18323

4. Galactose dehydrogenase
   L-Galactose + NAD+ => L-Galactono-1,4-lactone + H+ + NADH  (cytosol)
   Genes: Phatr3_EG00928

5. L-galactono-1,4-lactone dehydrogenase
   2 Ferricytochrome c C42H52FeN8O6S2 + L-Galactono-1,4-lactone => L-Ascorbate + 2 Ferrocytochrome c C42H53FeN8O6S2 + 3 H+  (mitochondria)
   Genes: PHATRDRAFT_23292

6. Ascorbate peroxidase
   L-Ascorbate + Hydrogen peroxide + H+ => Dehydroascorbate + 2 H2O  (mitochondria)
   Genes: PHATRDRAFT_47395

7. Dehydroascorbate oxidoreductase
   Dehydroascorbate + 2 Reduced glutathione => L-Ascorbate + Oxidized glutathione + H+  (mitochondria)
   Genes: PHATRDRAFT_39711

8. Ascorbate peroxidase
   L-Ascorbate + Hydrogen peroxide + H+ => Dehydroascorbate + 2 H2O  (cytosol)
   Genes: APX1

9. Dehydroascorbate oxidoreductase
   Dehydroascorbate + 2 Reduced glutathione => L-Ascorbate + Oxidized glutathione + H+  (cytosol)
   Genes: PHATRDRAFT_46880 or PHATRDRAFT_34976 or PHATRDRAFT_37658 or PHATRDRAFT_36641

10. Ascorbate peroxidase
   L-Ascorbate + Hydrogen peroxide + H+ => Dehydroascorbate + 2 H2O  (chloroplast)
   Genes: PHATRDRAFT_47395

11. Dehydroascorbate oxidoreductase
   Dehydroascorbate + 2 Reduced glutathione => L-Ascorbate + Oxidized glutathione + H+  (chloroplast)
   Genes: PHATRDRAFT_35579